MROH9 (Homo sapiens): relations recorded in Comparative Toxicogenomics Database

MROH9 is affected by S-(1,2-dichlorovinyl)-L-cysteine [PMID 35811015]; benzo[a]pyrene [PMID 22316170, 27901495]; bisphenol A [PMID 31601247]; cadmium atom [PMID 24376830]; fulvestrant [PMID 31601247]; lipopolysaccharide [PMID 35811015]; paracetamol [PMID 22230336].